Protein network clusters and pathways enriched by differentially expressed genes in G1 female liver
Transgenerational diabetogenic effects of preconception exposure to inorganic arsenic in C57BL/6 mice are associated with dysregulation of DNA methylation and gene expression in G1 and G2 offspring. Bingzhen Shang, et al. Arch Toxicol. 2025 Oct;99(10). PMC12591086, F2

Protein network clusters and pathways enriched by differentially expressed genes in G1 female liver. Red: Mixed, incl. folic acid-containing compound, and S-adenosylmethionine metabolic process. Blue: One-carbon pool by folate. (Asterisks mark genes that contained differentially methylated CpG sites, see Table 3)

Candidate Homo sapiens genes, from OCR of the figure and alias matching: DPYS, PIPOX, SHMT2, MTHFD1
Candidate Mus musculus genes, from OCR of the figure and alias matching: Dpys, Pipox, Shmt2, Mthfd1
